Human iPSCs harbor homoplasmic and heteroplasmic mitochondrial DNA mutations while maintaining hESC-like metabolic reprogramming
Human iPSCs harbor homoplasmic and heteroplasmic mitochondrial DNA mutations while maintaining hESC-like metabolic reprogramming. Alessandro Prigione, et al. Stem Cells. 2014 Feb;32(2):364-376. PMC5730046, Figure 3

Transcriptional re-configuration of glucose metabolism was determined by interrogating the microarray data for genes differentially regulated in hESCs or in iPSCs compared to fibroblasts (fold change 1.5, detection p value ≤0.01, and differential p value ≤0.01). Genes encoding for enzymes and proteins involved in the metabolic cascade are shown in italics. Upon its uptake into the cell, glucose can follow the glycolytic pathway or can be diverted into the pentose phosphate pathway (PPP). Once pyruvate has been generated, it can either be converted into lactate or enter the mitochondria to take part into the tricarboxylic acid cycle (TCA) cycle and mitochondrial respiration. Finally pyruvate or malate can be transferred outside the mitochondria to generate new glucose. Genes consensually up-regulated in all hESCs and iPSC lines compared to fibroblasts are indicated in red, whereas genes down-regulated in all pluripotent stem cells are presented in green.

Text mining of the figure suggests these Homo sapiens genes: SLC2A13, SLC2A1, GCK, HK3, PGD, G6PD, GPI, RPE, RPIA, TKT, TPI1, GAPDH, PGK1, PGAM2, PRKAA1, PKLR, PC, MDH2, ME1, FH, OGDH
